EC 3.1.3.B9: L-galactose 1-phosphate phosphatase (BRENDA)
BRENDA pathways: ascorbate metabolism
KEGG pathways: Ascorbate and aldarate metabolism; Biosynthesis of secondary metabolites
MetaCyc pathways: L-ascorbate biosynthesis I (plants, L-galactose pathway)

Li, M.; Ma, F.; Guo, C.; Liu, J. Ascorbic acid formation and profiling of genes expressed in its synthesis and recycling in apple leaves of different ages (2010), Plant Physiol. Biochem., 48, 216-224.
Organisms: Malus domestica
Protein: Q5U788
Natural substrates and products: L-galactose 1-phosphate + H2O -> L-galactose + phosphate
Function: physiological function (L-galactose-1-phosphate phosphatase could play an important role in regulating ascorbic acid biosynthesis via the L-galactose pathway)
Source tissue: leaf (expression reaches the highest levels before 20 days old)

Conklin, P.L.; Gatzek, S.; Wheeler, G.L.; Dowdle, J.; Raymond, M.J.; Rolinski, S.; Isupov, M.; Littlechild, J.A.; Smirnoff, N. Arabidopsis thaliana VTC4 encodes L-galactose-1-P phosphatase, a plant ascorbic acid biosynthetic enzyme (2006), J. Biol. Chem., 281, 15662-15670.
Organisms: Arabidopsis thaliana
Protein: VTC4 (Q9M8S8)
Natural substrates and products: L-galactose 1-phosphate + H2O -> L-galactose + phosphate (the enzyme plays a role in plant ascorbate biosynthesis. The presence of ascorbate in the T-DNA insertion mutant suggests there is a bypass to this enzyme or that other pathways also contribute to ascorbate biosynthesis)
Substrates and products: L-galactose 1-phosphate + H2O -> L-galactose + phosphate
Function: malfunction (L-Gal-1-phosphate phosphatase activity in low ascorbate mutant vtc4-1 is 50% of wild-type plants. In addition, vtc4-1 plants incorporate significantly more radiolabel from [2-3H]Man into L-galactosyl residues suggesting that the mutation increases the availability of GDP-L-Gal for polysaccharide synthesis)
Source tissue: leaf
pH optimum: 7.5 (assay at)
Temperature optimum: 20 °C (assay at)
Names used: At3g02870; L-galactose-1-P phosphatase; L-galactose-1-phosphate phosphatase; VTC4

Ioannidi, E.; Kalamaki, M.S.; Engineer, C.; Pateraki, I.; Alexandrou, D.; Mellidou, I.; Giovannonni, J.; Kanellis, A.K. Expression profiling of ascorbic acid-related genes during tomato fruit development and ripening and in response to stress conditions (2009), J. Exp. Bot., 60, 663-678.
Organisms: Solanum lycopersicum
Substrates and products: L-galactose 1-phosphate + H2O -> L-galactose + phosphate
Function: physiological function (L-galactose-1-phosphate phosphatase could play an important role in regulating ascorbic acid accumulation during tomato fruit development and ripening)
Source tissue: fruit

Torabinejad, J.; Donahue, J.L.; Gunesekera, B.N.; Allen-Daniels, M.J.; Gillaspy, G.E. VTC4 is a bifunctional enzyme that affects myoinositol and ascorbate biosynthesis in plants (2009), Plant Physiol., 150, 951-961.
Organisms: Arabidopsis thaliana
Protein: VTC4 (Q9M8S8)
Natural substrates and products: L-galactose 1-phosphate + H2O -> L-galactose + phosphate
Substrates and products: L-galactose 1-phosphate + H2O -> L-galactose + phosphate (the bifunctional enzyme VTC4 also acts on myo-inositol phosphate (cf. EC 3.1.3.25))
Inhibitors (-): Ca2+; Li+; ascorbate is not an inhibitor of VTC4
KM: 0.107 mM for L-galactose 1-phosphate (pH and temperature not specified in the publication)
Function: malfunction (knockout lines of VTC4 exhibit small perturbations in abscisic acid, salt, and cold responses. Analysis of metabolite levels in vtc4 mutants show that less myo-inositol and ascorbate accumulate in these mutants); physiological function (VTC4 is a bifunctional enzyme that impacts both myo-inositol and ascorbate synthesis pathways)
Subunits: x * 39700, SDS-PAGE; x * 33100, calculated from sequence
Molecular weight: 33100 Da (x * 33100, calculated from sequence); 39700 Da (x * 39700, SDS-PAGE)
Cloning: cloned into a plasmid construct containing the T7 viral promoter, an N-terminal polyhistidine peptide, an Xpress epitope, and an EK cleavage site (pAtIMPH). Overexpression of soluble VTC4 protein in Escherichia coli strain pREP4/BL21(DE3)
Names used: At3g02870; VTC4

Li, M.; Ma, F.; Liang, D.; Li, J.; Wang, Y. Ascorbate biosynthesis during early fruit development is the main reason for its accumulation in kiwi (2010), PLoS One, 5, e14281.
Organisms: Actinidia deliciosa, Actinidia deliciosa cv. Qinmei
Expression: down-regulated (expression of L-galactose-1-phosphate phosphatase shows good correlation with the rate of ascorbic acid synthesis. The relative expression of L-galactose-1-phosphate phosphatase peaks in 15 days after anthesis fruits, and then clearly declined to a steady level after 60 days after anthesis. From day 30 to 45, expression decreases by about 65%. This is similar to the pattern of change observed for the rate of ascorbic acid accumulation during fruit development. L-Galactose-1-phosphate phosphatase expression is highest at 30 days after anthesis, then decreases greatly at 45 days after anthesis before remaining largely unchanged through fruit maturation) [Actinidia deliciosa]; up-regulated (expression of L-galactose-1-phosphate phosphatase shows good correlation with the rate of ascorbic acid synthesis) [Actinidia deliciosa]
Source tissue: fruit [Actinidia deliciosa]; leaf [Actinidia deliciosa]; stem (phloem) [Actinidia deliciosa]
Names used: GPP [Actinidia deliciosa]

Laing, W.A.; Bulley, S.; Wright, M.; Cooney, J.; Jensen, D.; Barraclough, D.; MacRae, E. A highly specific L-galactose-1-phosphate phosphatase on the path to ascorbate biosynthesis (2004), Proc. Natl. Acad. Sci. USA, 101, 16976-16981.
Organisms: Actinidia deliciosa, Actinidia deliciosa A. Chev., Arabidopsis thaliana, Arabidopsis thaliana Columbia-1
Protein: Q5U789 [Actinidia deliciosa, Actinidia deliciosa A. Chev.]; VTC4 (Q9M8S8) [Arabidopsis thaliana]
Natural substrates and products: L-galactose 1-phosphate + H2O -> L-galactose + phosphate [Actinidia deliciosa, Actinidia deliciosa A. Chev.]; L-galactose 1-phosphate + H2O -> L-galactose + phosphate (the enzyme is involved in biosynthesis of asorbate) [Arabidopsis thaliana, Arabidopsis thaliana Columbia-1]
Substrates and products: L-galactose 1-phosphate + H2O -> L-galactose + phosphate (the enzyme is very specific for L-galactose 1-phosphate) [Arabidopsis thaliana, Actinidia deliciosa, Arabidopsis thaliana Columbia-1, Actinidia deliciosa A. Chev.]; the protein shows some myo-inositol-1-Pase activity [Arabidopsis thaliana, Arabidopsis thaliana Columbia-1]
Metals and ions: Mg2+ (the enzyme is completely dependent on Mg2+ for activity. Ka(Mg2+): 0.2 mM) [Actinidia deliciosa]
Inhibitors (-): LiCl [Arabidopsis thaliana]; Mg2+ (above 0.2 mM) [Actinidia deliciosa]
Ki: 3.7 mM for LiCl (pH 7.0, 30°C) [Arabidopsis thaliana]
KM: 0.022 mM for L-galactose 1-phosphate (pH 7.0, 30°C, 4.8 mM MgCl2) [Actinidia deliciosa]; 0.041 mM for L-galactose 1-phosphate (pH 7.0, 30°C, 1.8 mM MgCl2) [Actinidia deliciosa]; 0.15 mM for L-galactose 1-phosphate (pH 7.0, 30°C) [Arabidopsis thaliana]
Specific activity: 16.4 µmol/min/mg (pH 7.0, 30°C) [Arabidopsis thaliana]
Source tissue: fruit [Arabidopsis thaliana, Actinidia deliciosa]
Subunits: dimer (2 * 29121, calculated from sequence) [Arabidopsis thaliana]
Molecular weight: 29121 Da (2 * 29121, calculated from sequence) [Arabidopsis thaliana]; 65000 Da [Actinidia deliciosa]
pH optimum: 7 [Arabidopsis thaliana, Actinidia deliciosa]
pH range: 6.2-7.5 (pH 6.2: about 20% of maximal activity, pH 7.5: about 35% of maximal activity) [Actinidia deliciosa]
Temperature optimum: 30 °C (assay at) [Actinidia deliciosa]
pI: 5.01 (calculated from sequence) [Arabidopsis thaliana]
Cloning: transformed into Escherichia coli DH5alpha cells [Actinidia deliciosa]
Purification: partial [Actinidia deliciosa]
Names used: L-Gal-1-Pase [Arabidopsis thaliana, Actinidia deliciosa]

Sakamoto, S.; Fujikawa, Y.; Tanaka, N.; Esaka, M. Molecular cloning and characterization of L-galactose-1-phosphate phosphatase from tobacco (Nicotiana tabacum) (2012), Biosci. Biotechnol. Biochem., 76, 1155-1162.
Organisms: Nicotiana tabacum
Substrates and products: L-galactose 1-phosphate + H2O -> L-galactose + phosphate; enzyme also dephosphorylates myo-inositol 1-phosphate
Metals and ions: Ca2+ (inhibits activity); Li+ (inhibits activity); Mg2+ (required)
Specific activity: 0.0035 µmol/min/mg (substrate: myo-inositol 1-phosphate, pH 7.5, 30°C); 0.0376 µmol/min/mg (substrate: L-galactose 1-phosphate, pH 7.5, 30°C)
Function: malfunction (tobacco BY-2 cells over-expressing NtGPPase have a higher content of L-ascorbic acid 13 days after subculture compared to control cells)
Localisation: cytosol; nucleus
Molecular weight: 58000 Da (GST-NtGPPase fusion protein)
pH optimum: 7.5
Temperature optimum: 30 °C (assay at)
Cloning: expressed in Escherichia coli and in tobacco BY-2 cells
Names used: L-galactose-1-phosphate phosphatase; NtGPPase

Li, J.; Li, M.; Liang, D.; Cui, M.; Ma, F. Expression patterns and promoter characteristics of the gene encoding Actinidia deliciosa L-galactose-1-phosphate phosphatase involved in the response to light and abiotic stresses (2013), Mol. Biol. Rep., 40, 1473-1485.
Organisms: Actinidia deliciosa
Function: physiological function (GPP plays an important role in ascorbic acid accumulation under varying light conditions or when plants are exposed to abscisic acid, salicylic acid, wounding, or hypoxic conditions)
Expression: up-regulated (GPP expression is regulated by light or abiotic stress)
Source tissue: leaf
Names used: AdGPP; L-galactose-1-phosphate phosphatase

Alos, E.; Rodrigo, M.J.; Zacarias, L. Differential transcriptional regulation of L-ascorbic acid content in peel and pulp of citrus fruits during development and maturation (2014), Planta, 239, 1113-1128.
Organisms: Citrus sinensis, Citrus unshiu
Expression: up-regulated (accumulation of GPP mRNA experienced an important increment at latter stages of fruit maturation) [Citrus sinensis, Citrus unshiu]
Source tissue: fruit [Citrus sinensis, Citrus unshiu]
Names used: GPP [Citrus sinensis, Citrus unshiu]; L-galactose-1-phosphate phosphatase [Citrus sinensis, Citrus unshiu]